EC 2.3.2.8: arginyltransferase

Reaction catalysed:
- an N-terminal L-alpha-aminoacyl-[protein] + L-arginyl-tRNA(Arg) = an N-terminal L-arginyl-L-aminoacyl-[protein] + tRNA(Arg) + H(+)
Other names: arginyl-tRNA--protein transferase
Comments:
- Requires 2-sulfanylethan-1-ol (2-mercaptoethanol) and a univalent cation.
- Peptides and proteins containing an N-terminal glutamate, aspartate or cystine residue can act as acceptors.
Class: Transferases (EC 2.-.-.-) > Acyltransferases (EC 2.3.-.-) > Aminoacyltransferases (EC 2.3.2.-)
Rhea reactions: an N-terminal L-alpha-aminoacyl-[protein] + L-arginyl-tRNA(Arg) = an N-terminal L-arginyl-L-aminoacyl-[protein] + tRNA(Arg) + H(+) (RHEA:10208)

Swiss-Prot proteins (9 in 8 organisms):
- Arabidopsis thaliana (Mouse-ear cress): ATE1 (Q9ZT48), ATE2 (Q9C776)
- Dictyostelium discoideum (Social amoeba): ate1 (Q55EI0)
- Drosophila melanogaster (Fruit fly): Ate1 (O96539)
- Homo sapiens (Human): ATE1 (O95260)
- Macaca fascicularis (Crab-eating macaque) (Cynomolgus monkey): ATE1 (Q2PFX0)
- Mus musculus (Mouse): Ate1 (Q9Z2A5)
- Saccharomyces cerevisiae (strain ATCC 204508 / S288c) (Baker's yeast): ATE1 (P16639)
- Schizosaccharomyces pombe (strain 972 / ATCC 24843) (Fission yeast): SPAC3C7.07c (O14133)
